DTTP biosynthesis in Parabacteroides distasonis (strain ATCC 8503 / DSM 20701 / CIP 104284 / JCM 5825 / NCTC 11152)

Class: Pyrimidine metabolism

Member: Thymidylate synthase, gene thyA (BDI_3749), UniProt A6LIC2, EC 2.1.1.45
  dUMP + (6R)-5,10-methylene-5,6,7,8-tetrahydrofolate = 7,8-dihydrofolate + dTMP [RHEA:12104]
  Location: Cytoplasm
  Evidence for the pathway: by sequence model
